MIR326: innate immunity interactions
Curated in InnateDB. Organism: Homo sapiens.

- EGR1 interacts with MIR326 (physical association; MIR326 dna). chromatin immunoprecipitation assay, lymphocyte, chronic myeloid leukemia cell line, PMID 20811575